Organism: Bacillus subtilis 168
Source: SubtiWiki functional category

Genes and their functions:
- sspA (BSU_29570): protection of spore DNA
   product: small acid-soluble spore protein (major alpha-type SASP)
   modification: phosphorylated on Ser-6, Ser-9-, Ser-47, and Ser-55 [PMID 26381121]; phosphorylated on Arg-55 [PMID 31221751]
- sspB (BSU_09750): protection of spore DNA
   product: small acid-soluble spore protein (major beta-type SASP)
   modification: phosphorylated on Ser-6, Ser-7, and Ser-45 [PMID 26381121]; phosphorylated on Arg-65 [PMID 31221751]
- sspC (BSU_19950): protection of spore DNA
   product: small acid-soluble spore protein (minor alpha/beta-type SASP)
- sspD (BSU_13470): protection of spore DNA
   product: small acid-soluble spore protein (minor alpha/beta-type SASP)
- sspE (BSU_08660): protection of spore DNA
   product: small acid-soluble spore protein (major gamma-type SASP)
   modification: phosphorylated on Arg-16 [PMID 31221751]
- sspF (BSU_00450): protection of spore DNA
   product: small acid-soluble spore protein (minor)
- sspG (BSU_32640): protection of spore DNA
   product: small acid-soluble spore protein (minor)
- sspH (BSU_08110): protection of spore DNA
   product: small acid-soluble spore protein (minor)
   localization: spore core (according to Swiss-Prot)
- sspI (BSU_28660): protection of spore DNA
   product: small acid-soluble spore protein (minor), SASP
- sspJ (BSU_33340): protection of spore DNA
   product: small acid-soluble spore protein (minor)
   localization: spore core (according to Swiss-Prot)
- sspK (BSU_08550): protection of spore DNA
   product: small acid-soluble spore protein (minor) SASP
   localization: spore core (according to Swiss-Prot)
- sspL (BSU_22000): protection of spore DNA
   product: small acid-soluble spore protein (minor SASP)
- sspM (BSU_22290): protection of spore DNA
   product: small acid-soluble spore protein (minor SASP)
- sspN (BSU_18020): protection of spore DNA
   product: small acid-soluble spore protein (minor)
   localization: spore core (according to Swiss-Prot)
- sspO (BSU_17990): protection of spore DNA
   product: small acid-soluble spore protein (minor)
   localization: spore core (according to Swiss-Prot)
- sspP (BSU_17980): protection of spore DNA
   product: probable small acid-soluble spore protein (minor)
   localization: spore core (according to Swiss-Prot)

This is the category Small acid-soluble spore proteins

Parent categories: Lifestyles > Sporulation > Sporulation proteins
